# Histone-lysine N-methyltransferase SETD7 (gene SETD7, UniProt Q8WTS6, HMDBP00404, locus 4q28); also called H3-K4-HMTase SETD7, Histone H3-K4 methyltransferase SETD7, Lysine N-methyltransferase 7, SET domain-containing protein 7, SET7/9

Organism: Homo sapiens
EC: 2.1.1.364
Location: Nucleus; Chromosome (Probable)
General function: Involved in histone-lysine N-methyltransferase activity
Specific function: Histone methyltransferase that specifically monomethylates 'Lys-4' of histone H3. H3 'Lys-4' methylation represents a specific tag for epigenetic transcriptional activation. Plays a central role in the transcriptional activation of genes such as collagenase or insulin. Recruited by IPF1/PDX-1 to the insulin promoter, leading to activate transcription. Has also methyltransferase activity toward non-histone proteins such as p53/TP53, TAF10, and possibly TAF7 by recognizing and binding the [KR]-[STA]-K in substrate proteins. Monomethylates 'Lys-189' of TAF10, leading to increase the affinity of TAF10 for RNA polymerase II. Monomethylates 'Lys-372' of p53/TP53, stabilizing p53/TP53 and increasing p53/TP53-mediated transcriptional activation.
Domains: MORN (PF02493), SET (PF00856)

## Reactions
S-Adenosylmethionine + L-lysine-[histone] = S-Adenosylhomocysteine + N(6)-methyl-L-lysine-[histone] (experimental data)
Protein lysine + S-Adenosylmethionine = Protein N6-methyl-L-lysine + S-Adenosylhomocysteine (experimental data; R03875)
S-Adenosylmethionine + Protein N6-methyl-L-lysine = S-Adenosylhomocysteine + Protein N6,N6-dimethyl-L-lysine (experimental data; R04866)
S-Adenosylmethionine + Protein N6,N6-dimethyl-L-lysine = S-Adenosylhomocysteine + Protein N6,N6,N6-trimethyl-L-lysine (experimental data; R04867)

## Pathways
Carnitine Synthesis (SMP00465); Lysine degradation (map00310)

## Associated metabolites
S-Adenosylmethionine; S-Adenosylhomocysteine; L-Lysine

## Gene Ontology
Biological process: regulation of transcription, DNA-dependent; transcription, DNA-dependent; peptidyl-lysine dimethylation; peptidyl-lysine monomethylation
Cellular component: chromosome; nucleus
Component: organelle; chromosome; intracellular non-membrane-bounded organelle; non-membrane-bounded organelle
Function: protein-lysine n-methyltransferase activity; catalytic activity; transferase activity; transferase activity, transferring one-carbon groups; methyltransferase activity; histone-lysine n-methyltransferase activity; protein methyltransferase activity
Molecular function: histone-lysine N-methyltransferase activity
Process: cellular process; cellular component organization at cellular level; chromatin organization; organelle organization; chromosome organization; chromatin modification; biological regulation; regulation of biological process; regulation of metabolic process; regulation of macromolecule metabolic process; regulation of gene expression; regulation of transcription; regulation of transcription, dna-dependent

## References
PMID 15815621, PMID 15489334, PMID 11779497, PMID 11850410, PMID 11214970, PMID 12588998, PMID 15099517, PMID 16141209, PMID 17108971, PMID 16433545, PMID 12372304, PMID 12389038, PMID 12540855, PMID 12514135, PMID 15525938, PMID 16415881